SNTB1
Type: protein
Organism: Homo sapiens
Identifier: Q13884
Protein name: Beta-1-syntrophin

Curated causal relations that act on it:
MAPK12/CARM1 (complex: MAPK12, CARM1) up-regulates the activity of SNTB1 by binding.
  Evidence (PMID 29681515): Basal localization of the p38γ/p-Carm1 complex in muscle stem cells occurs via binding to the dystrophin-glycoprotein complex (DGC) through β1-syntrophin. In dystrophin-deficient muscle stem cells undergoing asymmetric division, p38γ/β1-syntrophin interactions are abrogated